Dinitrophenols
Rattus norvegicus, Comparative Toxicogenomics Database, MeSH D004140

Effects on cell and tissue processes:
- Dinitrophenols results in increased cellular respiration, in Liver, Mitochondria (PMID 2166974)
- Halothane inhibits the reaction [Dinitrophenols results in increased cellular respiration], in Liver, Mitochondria (PMID 2166974)
- Dinitrophenols inhibits the reaction [[Glucose co-treated with S 4048] results in increased glucose 6-phosphate metabolic process], in Liver, Hepatocytes, Cells, Cultured (PMID 31974165)
- Dinitrophenols inhibits the reaction [[[Glucose co-treated with S 4048] results in increased glucose 6-phosphate metabolic process] which results in increased abundance of Glucose-6-Phosphate], in Liver, Hepatocytes, Cells, Cultured (PMID 31974165)
- Dinitrophenols inhibits the reaction [cirazoline results in increased positive regulation of cytosolic calcium ion concentration], in Tail, Arteries (PMID 11964372)
- Dinitrophenols inhibits the reaction [cirazoline results in increased positive regulation of vasoconstriction], in Tail, Arteries (PMID 11964372)
- epigallocatechin gallate inhibits the reaction [[Ethanol results in increased protein modification process] which results in increased abundance of Dinitrophenols], in Liver (PMID 20020850)
- [Ethanol results in increased protein modification process] which results in increased abundance of Dinitrophenols, in Liver (PMID 20020850)
- Dinitrophenols inhibits the reaction [cirazoline affects regulation of cytosolic calcium ion concentration], in Tail, Arteries (PMID 11964372)
